Organism: Homo sapiens

Regulation collected from pathway and interaction resources:
- TP53 (Cellular tumor antigen p53) activates [this gene product] [SPIKE; PMID 16917063]
- E2F4 (Transcription factor E2F4) represses transcription of [this gene product] [DoRothEA-A, HTRIdb, ORegAnno, PAZAR, DoRothEA confidence A; PMID 17531812, 22951020]
- AR (Androgen receptor) regulates transcription of [this gene product] [HTRIdb; PMID 20610535]
- EPAS1 (Endothelial PAS domain-containing protein 1) regulates transcription of [this gene product] [PAZAR; PMID 20061373]
- Binding partners, no direction known: KIF7 [HINT, IntAct; PMID 33961781, 35271311]; [this gene product] [HINT, HPRD; PMID 36265586, 14500733]; P4HB [HINT, HPRD, IntAct; PMID 33961781, 36265586, 7753822, 30021884]; PRRC2A [HPRD, SPIKE; PMID 14667819, 16713569]

Intercellular roles and location: intracellular

Target: P4HA2
Identifier: O15460
Protein name: Prolyl 4-hydroxylase subunit alpha-2